Pathway figure: EV trafficking between leukemia and stromal cells reduces sensitivity to chemotherapeutics
Paper: Extracellular Vesicles and Chemotherapy Resistance in the AML Microenvironment. Jill Nehrbas, et al. Front Oncol. 2020;10:90. PMC7033644, Figure 2
Possible Homo sapiens genes, matched automatically to the figure's text: PC, CXCR2, MSC, CXCR1, BMP2

Caption: EV trafficking between leukemia and stromal cells reduces sensitivity to chemotherapeutics. (A) Bidirectional trafficking between leukemia and stromal cells leads to alterations in both the cellular composition and secretome of the stromal compartment. (B) In CML, EV-mediated signaling upregulates the secretion of IL-8 from BM stromal cells. Increased IL-8 in the leukemic microenvironment increases CML cell adhesion, motility, and survival through CXCR1 and CXCR2 engagement, and promotes resistance to etoposide. (C) AML cells from the nutrient-depleted leukemic microenvironment exhibit marked endoplasmic reticulum (ER) stress and upregulation of BMP-2. AML-EVs transfer BMP-2 and ER-stress to stromal MSCs and OPCs, activating the unfolded protein response pathway (UPR). UPR activation induces osteogenic differentiation in MSCs and causes increased apoptosis in osteoprogenitor cells, altering the cellular composition of the BM, AML survival, and response to chemotherapy.
